Drug group: Nedocromil
KEGG drug group DG01038

Class:
  Anti-allergic agent
  DG01805  Mediator release inhibitor

Members:
  D05129  Nedocromil (USAN/INN)
  D00527  Nedocromil sodium (USAN)  <US>
  D05130  Nedocromil calcium (USAN)

Comment:
  ATC code: R01AC07 R03BC03 S01GX04
